Caption: The biosynthesis pathway of caffeine in tea plants. The core pathways for caffeine synthesis in tea plants are shown as I. The synthesis pathways of xanthosine in tea plants are shown as II. Arrows represent the synthetic routes. Note: PRPP, 5-phosphoribose-1-pyrophosphate; IMP, 5′-monophosphate; AMP, adenosine monophosphate; XMP, xanthosine-5′monophosphate; GMP, guanosine 5′-Monophosphate; SAH, S-adenosyl-L-homocysteine; and SAM, S-adenosyl-L-methionine.
Paper: Caffeine Synthesis and Its Mechanism and Application by Microbial Degradation, A Review. Zhipeng Lin, et al. Foods. 2023 Jul;12(14):2721. PMC10380055, F1
Pathway figure: Caffeine Synthesis and Its Mechanism and Application by Microbial Degradation, A Review
